Mitochondrial glutamyl-tRNA(Gln) amidotransferase complex
Type: complex
Organism: Homo sapiens
Identifier: SIGNOR-C648
Members: GATC, GATB, QRSL1

Targets:
1. Mitochondrial glutamyl-tRNA(Gln) amidotransferase complex (complex) up-regulates the quantity of Glu-tRNA(Glu) (small molecule) by chemical modification. PMID 19805282